Organism: Escherichia coli K-12 MG1655
Source: EcoCyc 27.1

Reactions in order:
1. an electron-transfer-related quinone + glycolate [in] => an electron-transfer-related quinol + glyoxylate [in] (EC 1.1.99.14; location: inner membrane (sensu Gram-negative Bacteria))
   enzyme: glycolate dehydrogenase, encoded by glcF (b4467) + glcE (b4468) + glcD (b2979); evidence: curator inference, PMID 2689218, 18672901, 17050691, 20937244. Note: This reaction reaction models oxidation of glycolate with quinone as electron acceptor based on the GlcDEF complex's putative membrane association and predicted FAD/iron-sulfur binding domains; it has been added as part of the EcoCyc Whole Cell Model project.
2. H+ + 2 glyoxylate => (2R)-tartronate semialdehyde + CO2 (EC 4.1.1.47)
   enzyme: glyoxylate carboligase, encoded by gcl (b0507); cofactors: FAD, thiamine diphosphate, Mg2+; activated by a -SH Compound, K+, ammonium chloride, Na+; inhibited by Hg2+, p-hydroxymercuribenzoate, Cu2+, ubiquinone-0, dithionite; Km glyoxylate 900 µM; evidence: experimental, PMID 13753902, 5328735, 4892366, 4979235, 4914900, 8440684, 1107332, 15958189, 18176558. Note: Initial purification and characterization of the enzyme was done using E. coli Crooke's strain [PMID 13753902, 14257608, 5328735, 4979235, 4914900, 1107332].  5-deazaFAD can substitute for FAD, resulting in nearly identical catalytic efficiency [PMID 1107332].
3. (2R)-tartronate semialdehyde + NAD(P)H + H+ => NAD(P)+ + D-glycerate (EC 1.1.1.60)
   enzyme: tartronate semialdehyde reductase, encoded by garR (b3125); evidence: experimental, PMID 9772162
4. ATP + D-glycerate => H+ + 2-phospho-D-glycerate + ADP (EC 2.7.1.165)
   enzyme: glycerate 2-kinase, encoded by garK (b3124); Km D-glycerate 56 µM, ATP 200 µM, D-glycerate 51 µM, ATP 61 µM; kcat ATP 2.5 /s; evidence: experimental, PMID 4887503, 9772162, 25823014, 18675808
   enzyme: glycerate 2-kinase, encoded by glxK (b0514); Km D-glycerate 86 µM, ATP 121 µM, D-glycerate 70 µM, ATP 50 µM; evidence: experimental, PMID 4887503, 25823014, 18675808. Note: The enzyme is specific for the D isomer of glycerate [PMID 4887503].

Genes (7): glcF, glcE, glcD, gcl, garR, garK, glxK

This is the pathway glycolate and glyoxylate degradation I

Identifier: GLYCOLATEMET-PWY
Synonyms: glycolate utilization I; glycolate degradation I
Pathway class: Glycolate Degradation
Part of: superpathway of glycol metabolism and degradation
Linked pathways: 2-phospho-D-glycerate -> glycolysis I (from glucose 6-phosphate); glyoxylate -> glyoxylate [out] => glyoxylate [in]; glycolate -> acetate/glycolate:cation symporter -> glycolate/lactate:H+ symporter GlcA; 3-phospho-D-glycerate -> glycolysis I (from glucose 6-phosphate)
Evidence: experimental
References: PMID 13904441, 25823014

Summary:
Via this pathway E. coli is able to utilize either glycolate or glyoxylate as a sole source of carbon and energy. Although E. coli has an alternate pathway to utilize glyoxylate (see glycolate and glyoxylate degradation II), this pathway is apparently essential for E. coli to be able to grow on either of these two substrates because a mutational block in glyoxylate carboligase precludes growth on either substrate. The other pathway (glycolate and glyoxylate degradation II) appears to play an ancillary role because a mutational block in its key enzyme (malate synthase G) has no detectable effect on the utilization of either substrate. The essentiality of this pathway may reflect the fact that that it feeds into glycolysis and therefore becomes a source of acetyl-CoA, which is essential for the alternate pathway (glycolate and glyoxylate degradation II).

In addition to the utilization of exogenous glycolate and glyoxylate this pathway also allows E. coli to utilize endogenously generated glyoxylate as a by-product of purine metabolism and DNA repair. 

Recent in vivo metabolic assays showed that the product of the pathway is 2-phosphoglycerate, not 3-phosphoglycerate [PMID 25823014].

Review: Clark, D.P. and J. E. Cronan, EcoSal Module 3.4.4
